A KEGG ortholog group

## Pathways
Ribosome (map03010)
Coronavirus disease - COVID-19 (map05171)

## Functional classification
KEGG Orthology (KO) > Brite Hierarchies > Protein families: genetic information processing > Ribosome
Ribosome > Ribosomal proteins > Eukaryotes > Large subunit
Ribosome > Ribosomal proteins > Archaea > Large subunit
Ribosomal proteins [br01610.html] > Ribosomal proteins in prokaryotes and eukaryotes

Name of this ortholog: large subunit ribosomal protein L24e
KEGG ortholog K02896
Symbol: RP-L24e, RPL24

## Genes in model organisms
Homo sapiens (human): RSL24D1, RPL24
Mus musculus (house mouse): 118568368, Rsl24d1, Rpl24
Drosophila melanogaster (fruit fly): RpL24-like, RpL24
Caenorhabditis elegans (nematode): rpl-24.2, rpl-24.1
Saccharomyces cerevisiae (budding yeast): RPL24A, RPL24B, RLP24
Arabidopsis thaliana (thale cress): RPL24A, AT2G44860, STV1
Rattus norvegicus (rat): Rsl24d1, Rpl24l1, Rpl24, Rpl24l2
Danio rerio (zebrafish): rpl24, rsl24d1
Schizosaccharomyces pombe (fission yeast): rpl2402, rpl2401, rlp24
Oryza sativa japonica (Japanese rice): 4323991, 4327483, 4339145, 4342748, 4342953

## Cross-references
COG: COG2075
GO: 0022625

## References
Oliver ER et al. Ribosomal protein L24 defect in belly spot and tail (Bst), a mouse Minute. Development 131:3907-20 (2004) doi:10.1242/dev.01268
Saveanu C et al. Sequential protein association with nascent 60S ribosomal particles. Mol Cell Biol 23:4449-60 (2003) doi:10.1128/MCB.23.13.4449-4460.2003
